Phenazopyridine
Homo sapiens, Comparative Toxicogenomics Database, MeSH D010621

Phenazopyridine results in decreased activity of protein:
- ABCB4 (PMID 28437613)

Phenazopyridine results in increased expression of mRNA:
- UTRN (PMID 22028826)
